# 2-C-methyl-D-erythritol 4-phosphate cytidylyltransferase (gene ISPD, UniProt Q6AAV8, HMDBP12198); also called 4-diphosphocytidyl-2C-methyl-D-erythritol synthase, MEP cytidylyltransferase, MCT

Organism: Cutibacterium acnes KPA171202
EC: 2.7.7.60
Specific function: Catalyzes the formation of 4-diphosphocytidyl-2-C-methyl-D-erythritol from CTP and 2-C-methyl-D-erythritol 4-phosphate (MEP).
Domains: IspD (PF01128)

## Pathways
Biosynthesis of secondary metabolites (map01110); isopentenyl diphosphate biosynthesis via DXP pathway; Terpenoid backbone biosynthesis (map00900)

## Associated metabolites
2-C-Methyl-D-erythritol

## Gene Ontology
Biological process: terpenoid biosynthetic process; isopentenyl diphosphate biosynthetic process, methylerythritol 4-phosphate pathway
Molecular function: 2-C-methyl-D-erythritol 4-phosphate cytidylyltransferase activity

## References
PMID 15286373